An enzyme

## Reaction
  2 cob(II)alamin-[this enzyme] + 2 hydrogen cyanide + NADP+ = 2 cyanocob(III)alamin + 2 [this enzyme] + NADPH + H+

## Reactions in KEGG
  Cyanide ion + Cob(I)alamin + NADP+ <=> Cyanocobalamin + NADPH (R02999)

## Substrates
  cob(II)alamin-[this enzyme]; hydrogen cyanide; NADP+

## Products
  cyanocob(III)alamin; [this enzyme]; NADPH; H+

## Pathways
  Porphyrin metabolism (map00860)
  Metabolic pathways (map01100)

This enzyme is cyanocobalamin reductase.
EC 1.16.1.6
Class: Oxidoreductases > Oxidizing metal ions > With NAD+ or NADP+ as acceptor
Systematic name: cob(II)alamin, hydrogen cyanide:NADP+ oxidoreductase
Also called: MMACHC (gene name); CblC; cyanocobalamin reductase (NADPH, cyanide-eliminating); cyanocobalamin reductase (NADPH, CN-eliminating); NADPH:cyanocob(III)alamin oxidoreductase (cyanide-eliminating); cob(I)alamin, cyanide:NADP+ oxidoreductase; cyanocobalamin reductase (cyanide-eliminating)

## Comment
  The mammalian enzyme, which is cytosolic, can bind internalized cyanocobalamin and process it to cob(II)alamin by removing the upper axial ligand. The product remains bound to the protein, which, together with its interacting partner MMADHC, transfers it directly to downstream enzymes involved in adenosylcobalamin and methylcobalamin biosynthesis. In addition to its decyanase function, the mammalian enzyme also catalyses an entirely different chemical reaction with alkylcobalamins, using the thiolate of glutathione for nucleophilic displacement, generating cob(I)alamin and the corresponding glutathione thioether (cf. EC 2.5.1.151, alkylcobalamin dealkylase).

## Orthologs
  cyanocobalamin reductase (cyanide-eliminating) / alkylcobalamin dealkylase (MMACHC, K14618): human MMACHC

## History
  EC 1.16.1.6 created 1989 as EC 1.6.99.12, transferred 2002 to EC 1.16.1.6, modified 2018, modified 2021

## References
  Watanabe F et al. Occurrence and characterization of cyanocobalamin reductase (NADPH; CN-eliminating) involved in decyanation of cyanocobalamin in Euglena gracilis. J Nutr Sci Vitaminol (Tokyo) 34:1-10 (1988) PMID:3134526
  Kim J et al. Decyanation of vitamin B12 by a trafficking chaperone. Proc Natl Acad Sci U S A 105:14551-4 (2008) PMID:18779575
  Koutmos M et al. Structural basis of multifunctionality in a vitamin B12-processing enzyme. J Biol Chem 286:29780-7 (2011) PMID:21697092
  Mah W et al. Subcellular location of MMACHC and MMADHC, two human proteins central to intracellular vitamin B(12) metabolism. Mol Genet Metab 108:112-8 (2013) PMID:23270877
